lamc3 (ZFIN:ZDB-GENE-060531-121)
Organism: Danio rerio
Type: Gene Ontology causal activity model

Annotated activities:
- lamc3 acts causally upstream of or within motor neuron axon guidance [mutant phenotype: PMID 29417095]